ECH1: innate immunity interactions
Curated in InnateDB. Organism: Homo sapiens.

APP interacts with ECH1 (physical association). protein array, PMID 21832049
ECH1 interacts with STAT3 (physical association). pull down, epithelial cell, embryonic kidney cell line, PMID 21988832; affinity chromatography technology, PMID 21988832
IL7R interacts with ECH1 (physical association). anti bait coimmunoprecipitation, CD4-positive helper T cell, PMID 20167604